TMC3-AS1 (Homo sapiens): relations recorded in Comparative Toxicogenomics Database

TMC3-AS1 is affected by Aflatoxin B2 alpha [PMID 30157460]; benzo[e]pyrene [PMID 30157460]; methapyrilene [PMID 30157460]; propofol [PMID 35238236]; sodium arsenite [PMID 29301061, 34032870].